SynGO synapse annotation of Atp6v1b2
Organism: Mus musculus
Type: Gene Ontology causal activity model
Rationale: This annotation is part of a systematic annotation of all synaptic vesicle V-ATPases. Rationale: The luminal V-ATPase is known to be present in the membrane of synaptic vesicles where it drives the import of neurotransmitter molecules via a range of antiporter protein complexes (PMID:28383767). The mammalian V-ATPases consists of a peripheral V1 domain and an integral V0 domain that together play a role in synaptic vesicle proton loading (PMID: 16524922, 32165585). The V1 domain is known to be involved in ATP hydrolysis while the V0 domain is known to be involved in proton translocation across the synaptic vesicle membrane. The annotated paper explores the role of V-ATPase in synaptic vesicle proton loading with regards to synaptic vesicle endo/exocytosis. Figure 1B: V-ATPase tagged subunits expressed in hippocampal neurons shows a punctate fluorescent pattern and colocalises with presynaptic marker Synaptobrevin2-pHluorin (Syb2-pHl) indicating a localisation in presynaptic boutons. Figure 4A and S4: Fluorescence recovery curves of GFP-V1B2 show a decrease in ampltidue in silence conditions (0 mM Ca2+, 1 mM TTX) compared to a depolarised condition (45 mM K+). Similar profiles were observed for subunits GFP-V1A and GFP-V1H. Upon lumenal pH neutralisation (NH4Cl) and alkalinization (FCCP) conditions, fluorescence recovery of GFP-V1B2 is almost completely abolished indicating a crucial role of intravesicular pH as a regulator of V-ATPase assembly at presynaptic boutons. Figure 5A-C: A significant decrease in cumulative exocytosis amplitude is observed in the presence of SaliPhe (70% for V0c-pHl and 65% for Syb2-pHl) indicating that pharmocologically locking the assembly of V-ATPase leads to a decline in release. Figure 7E: Schematic depicts the role of V-ATPase assembly/disassembly in NT uptake coupled to the SV exo/endocytosis cycle.". Experimental description: Dissociated hippocampal cultures from postnatal day 0
Gene products: Atp6v1b2

Annotated activities:
1. activity of Atp6v1b2 [cell-based assay, fluorescence recovery after photobleaching, over expression analysis, pharmacological assay: PMID 28793259]
   part of: synaptic vesicle lumen acidification (occurs in hippocampal formation) [PMID 28793259]